EC 3.4.21.64: peptidase K (BRENDA) (part 2 of 3)
Reaction: Hydrolysis of keratin, and of other proteins with subtilisin-like specificity. Hydrolyses peptide amides
Variants in Parengyodontium album: A199S no effect on activity [Liao 2007]; A236V lethal [Liao 2007]; E138A lethal, increased stability of the serine protease subtilisin [Liao 2007]; G293A strong positive effect on activity [Liao 2007]; I132V positive effect on activity [Liao 2007]; I310K no effect on activity, increased stability of the serine protease subtilisin [Liao 2007]; K208H positive effect on activity [Liao 2007]; K332R positive effect on activity [Liao 2007]; L180I positive effect on activity [Liao 2007]; L299C lethal, increased stability of the serine protease subtilisin [Liao 2007]; M145F no effect on activity, increased stability of the serine protease subtilisin [Liao 2007]; N95C lethal, increased stability of the serine protease subtilisin [Liao 2007]; P265S no effect on activity, increased stability of the serine protease subtilisin [Liao 2007]; P355S no effect on activity, increased stability of the serine protease subtilisin [Liao 2007]; P97S lethal, increased stability of the serine protease subtilisin [Liao 2007]; R237N no effect on activity [Liao 2007]; S107D no effect on activity [Liao 2007]; S123A positive effect on activity [Liao 2007]; S273T positive effect on activity [Liao 2007]; S337N positive effect on activity [Liao 2007]; V167I no effect on activity [Liao 2007]; V267I positive effect on activity [Liao 2007]; Y151A strong positive effect on activity [Liao 2007]; Y194S no effect on activity, random mutation obtained during synthesis of wild-type proteinase K [Liao 2007]; molecular biology (proteinase K is widely used in molecular biology for its broad substrate specificity, wide pH stability, and high hydrolysis activity. Aminolysis by proteinase K is also attractive for chemoenzymatic peptide synthesis) [Yazawa 2016]; immobilization of the enzyme proK. Compared to free proK, immobilized proK is much less efficient in inactivating beta-galactosidase, most likely due to a decreased mobility of immobilized proK and a restricted accessibility of the substrate to the active site of proK [Gheczy 2016]
Subunits in Parengyodontium album: monomer (1 * 28930, Tritirachium album, amino acid sequence analysis) [Jany 1986]; x * 28900, SDS-PAGE [Hosseini-Koupaei 2019]; monomer (proteinase K is a monomeric and globular protein with 279 amino acid residues) [Hosseini-Koupaei 2017]; the enzyme is a medium-sized globular protein (279 amino acids) [Sang 2016]
Molecular weight in Parengyodontium album: 18500 Da (Tritirachium album, gel filtration) [Ebeling 1974]; 28930 Da (Tritirachium album, amino acid sequence analysis, the enzyme contains 2 disulfide bonds and a free cysteine residue) [Jany 1986]
pH optimum in Parengyodontium album: pI: 8.9 [Ebeling 1974]; 7.5-12 (urea-denatured hemoglobin) [Ardelt 1985]; 8 [Larsen 2006]; 7.5 (assay at) [Kumar Shukla 2013]; 8-8.5 (assay at) [Petrotchenko 2012]; 6.5 (assay at) [Yazawa 2016]; 7 (recombinant enzyme) [Gheczy 2016]; 7.8 (assay at) [Jikuzono 2018]; 8 (assay at) [Hosseini-Koupaei 2017, Hosseini-Koupaei 2016]
pH range in Parengyodontium album: 8-9.5 [Larsen 2006]; 3-7 (proteinase K maintains structural integrity in the range of pH 3.0-7.0) [Tomar 2009]
Temperature optimum in Parengyodontium album: 37 °C (assay at) [Sommer 2012, Kumar Shukla 2013, Petrotchenko 2012]; maximum degree of polymerization is achieved at 60°C using Pr-derivatized proteinase K, and at 50°C using the native proteinase K with Ca2+ ions. The yield of oligo(glutamic acid ethyl ester) is highest at 30°C using both the native and Pr-derivatized proteinase K [Yazawa 2016]; 70 °C (hydrolytic activity) [Yazawa 2016]; 23 °C (recombinant enzyme) [Gheczy 2016]; 55 °C (assay at) [Jikuzono 2018]; 35 °C (assay at) [Hosseini-Koupaei 2017, Hosseini-Koupaei 2016]
Temperature range in Parengyodontium album: 25-50 °C (soluble and immobilized enzyme) [Slovakova 2008]; 30-80 °C (activity range, profile overview) [Yazawa 2016]
pI in Parengyodontium album: 8.4 [Slovakova 2008]
pH stability in Parengyodontium album: 4-12 [Larsen 2006]; 2.5 (the enzyme acquires partially unfolded conformation at pH 2.5 with lower activity) [Tomar 2009]
Thermal stability in Parengyodontium album: Ca2+ contributes to the overal stability of the surface regions and improves the thermal stability [Betzel 1990]; depletion of Ca2+ increases the rate of autolysis after about 48 h, it reduces the thermal stability [Bajorath 1988]; 46 °C (15 min, 50% loss of activity of Ca2+-free enzyme) [Bajorath 1988]; 65 °C (15 min, 50% loss of activity of Ca2+-saturated enzyme) [Bajorath 1988]; 50 °C (30 min, 19% residual activity in presence of 1% sodium dodecylsulfate) [Larsen 2006]; 70 °C (half-life 30 min) [Larsen 2006]; 66 °C (thermal unfolding is cooperative at pH 7.0 with transition midpoint of 66°C) [Tomar 2009]; 16.2-80 °C (the denaturation temperature of proteinase K derivatized with praseodymium (Pr) ions is 16.2°C, which is 5.9°C higher than those of metal-free and Ca2+-bound proteinase K, respectively. Isothermal titration calorimetry (ITC) measurements demonstrate that Pr-ion binding to proteinase K shows endothermic peaks, whereas Ca2+-ion binding shows exothermic peaks, indicating that the binding mode of Pr ions is different from that of Ca2+ ions, even though the crystal structures of proteinase K with Pr and Ca2+ ions are identical. Hydrolytic activity of Pr-derivatized proteinase K shows that the hydrolytic activity is 46fold higher at 70°C using synthetic nitroanilide substrate and 9 and 76fold higher at 70°C and 80°C using fluorescein isothiocyanate-labeled casein, respectively, in comparison with the native proteinase K. Furthermore, based on the yield of chemoenzymatic peptide syntheses, the aminolysis activity of Pr-derivatized proteinase K is 3.5 and 9.5fold higher than that of the native proteinase K at 50°C and 60°C, respectively) [Yazawa 2016]
Stability in Parengyodontium album: Relatively stable towards heat and denaturing agents [Betzel 1990]; Relatively resistant to SDS, 0.2% in 50 mM Tris/HCl, pH 7.4 [Hilz 1978]; Urea, 4 M, stable [Hilz 1978]; Depletion of Ca2+ increases the rate of autolysis after about 48 h, it reduces the thermal stability and enhances the deactivation by 8 M urea [Bajorath 1988]; proteinase K is losing the proteolytic activity as the enzyme is attaining beta conformation [Tomar 2009]; interaction of proteinase K with spermine, multispectroscopic study and molecular simulation, structure-function analysis, overview. The stability and enzyme activity of proteinase K-spermine complex are significantly enhanced as compared to the pure enzyme, secondary structure alteration of proteinase K with an increase in alpha-helicity and a decrease in beta-sheet of proteinase K upon spermine conjugation [Hosseini-Koupaei 2017]
Storage in Parengyodontium album: 4°C, stable for at least 12 months [Ebeling 1974]
Organic solvents in Parengyodontium album: isopropanol (at 40% (v/v) isopropanol nearly half and at 50% (v/v) isopropanol all the tertiary structure is lost, beyond 30% (v/v) isopropanol there is some perturbation in the secondary structure of the protein) [Tomar 2009]
Crystal structure in Parengyodontium album: three-dimensional structure at 1.48 A resolution [Betzel 1990]; at 0.15 nm resolution [Betzel 1988]; crystallographic study of its complex with a dipeptide chloromethyl ketone inhibitor [Betzel 1986]; at 3.3 A resolution [Pไhler 1984]; at 1.5 A resolution [Muller 1994]; structure of the complex of proteinase K with a substrate analogue hexapeptide inhibitor at 2.2 A resolution, N-acetyl-L-Pro-L-Ala-L-Pro-L-Phe-D-Ala-L-Ala-NH2 [Betzel 1993]; three-dimensional structure of the complex of proteinase K with its naturally occuring protein inhibitor, PKI3 [Pal 1994]; X-ray crystal structure at 1.5 A resolution shows that it has 2 binding sites for Ca2+ [Bajorath 1989]; mercury-inhibited protein in presence of synthetic peptides GGGWGQPH and HGGGW, derived from N-terminal domain of human prion protein. Segment GGG is strongly bound as a substrate at the substrate recognition site [Georgieva 2004]; to 2.3 A resolution, space group P43212 [Gardberg 2009]; to 1.32 A resolution. final model contains two Ca2+ ions, a molecule of digalacturonic acid and a partially occupied HEPES molecule. The digalacturonic acid molecule has one sugar moiety disposed exactly on a crystallographic twofold axis and is bound through hydrogen-bonding networks involving residue S150 and water molecules [Larson 2009]; computer modeling studies indicates the presence of a small binding pocket in the vicinity of the proteinase K active site, which may be filled by the aromatic phenylalanine moiety [Kore 2009]; Langmuir-Blodgett nanotemplate method and hanging drop vapor diffusion method, using 400 mM Na/K-tartrate in 25 mM HEPES pH 7.0 [Pechkova 2009]; the crystallization of proteinase K using PEG 8000 is performed at various degrees of solvent deuteration and X-ray crystallographic analysis at 1.1 A resolution confirms that deuteration has no effect on crystal quality or crystal structure in this case [Chatake 2011]; purified enzyme, oil microbatch method, mixing of 0.001 ml of 40 mg/ml protein solution in 50 mM MES-NaOH, pH 6.5, with 0.001 ml of precipitant solution composed of 250 mM NaNO3, 50 mM CaCl2, and 50 mM MES-NaOH, pH 6.5, to form Pr3+-derivatized crystals, the precipitant solution containing additionally 25 mM PrCl3 is used, X-ray diffraction structure determination and analysis at 1.45 A resolution [Yazawa 2016]
Cloning in Parengyodontium album: gene encoding proteinase K re-synthesized with an Escherichia coli codon bias and cloned into an arabinose-inducible Escherichia coli expression vector [Liao 2007]; recombinant expression of tagged cellular Bac-prion protein fusion in Spodoptera frugiperda SF21 insect cells via baculovirus transfection system [Imamura 2013]
Purification in Parengyodontium album: mutants purified over a Ni-NTA column [Liao 2007]; tagged cellular Bac-prion protein fusion partially 37fold from SF21 insect cells using immobilized metal ion affinity chromatography [Imamura 2013]
Application in Parengyodontium album: medicine (segment GGG of functionally important N-terminal octapeptide region of human prion protein, involved in spongifirm encephalopathy, strongly binds as a substrate at the substrate recognition site) [Georgieva 2004]; medicine (PK magnetic reactor is a useful tool for prion protein digestion) [Slovakova 2008]; analysis protein engineering approach for increasing activity and heat stability of proteinase K. Protein design algorithms that only require the testing of a small number of variants represent a significant step towards a generic, resource-optimized protein engineering process [Liao 2007]; pharmacology (In human variant CreutzfeldtJakob disease, up to 90% of total prion protein present in the brain resists degradation with thermolysin, whereas only ?15% of this material resists digestion by proteinase K. Detection of proteinase K-sensitive isoforms of disease-related prion protein using thermolysin should be useful for improving diagnostic sensitivity in human prion diseases) [Cronier 2008]; biotechnology (proteinase K is successfully applied for the activation of purified pro-recombinant transglutaminase either as free or immobilized enzyme and the free enzyme is also applicable directly in the crude cell extract of Escherichia coli. Proteinase K enables a simple two-step activation/purification procedure resulting in protease-free and almost pure transglutaminase preparations) [Sommer 2012]; molecular biology (proteinase K from Tritirachium album, which is one of the most widely used proteases in molecular biological studies. The synthesized linear oligo-phenylalanine shows a unique self-assembly in aqueous solutions) [Ageitos 2013]; synthesis (chemoenzymatic synthesis of oligo(L-phenylalanine) by the enzyme as a green and clean chemical reaction compared to organic synthesis) [Ageitos 2013]; medicine (proteinase K can be used in combination with antibiotics to enhance the dispersal/control of biofilms) [Kumar Shukla 2013]; biotechnology (DNase I and proteinase K eliminate DNA from injured or dead bacteria but not from living bacteria in microbial reference systems and natural drinking water biofilms for subsequent molecular biology analyses, method evaluation, overview) [Villarreal 2013]; analysis (nonspecific protease proteinase K can be used as an alternative to trypsin for cross-linking studies, digestion by proteinase K results in a family of related cross-linked peptides, all of which contained the same cross-linking sites, thus providing additional verification of the cross-linking results. Using proteinase K, the affinity-purifiable CID-cleavable and isotopically coded cross-linker cyanurbiotindipropionylsuccinimide and MALDI-MS cross-links are found for all of the possible cross-linking sites of native and oligomeric forms of prion protein substrates, overview. After digestion with proteinase K, the mass distribution of the crosslinked peptides is very suitable for MALDI-MS analysis) [Petrotchenko 2012]
Application in Parengyodontium album: diagnostics (prion disease diagnosis relies on the relative resistance of sensitive prion protein Sc, PtPSc, to the non-specific protease proteinase K in brain samples to discriminate between resistant and senstive prions, PrPC and PrPSc, in combination with immunological detection of the main enzyme-resistant part of PrPSc (PrP27-30)) [Sajnani 2012]; analysis (improvement of RNA extraction from papillary cancer-derived K1 cells and thyroid fine-needle aspiration biopsy (FNAB) specimens suspended in liquid-based cytology (LBC) solutions during fine-needle aspiration biopsy diagnostics of thyroid diseases. Commercial proteinase K treatment is essential for efficient RNA extraction from the fixed cells. Proteinase K treatment facilitates RNA recovery from rigid cells after dehydration. RNA molecules are largely released from the fixed cells even after 1-h treatment. U6 small nuclear RNA was detected in these RNA samples by reverse transcription-PCR. Method overview) [Jikuzono 2018]
Names used in Parengyodontium album: Proteinase K [Slovakova 2008, Liao 2007, Tomar 2009, Liu 2010, Liu 2011, Zauner 2010, Pechkova 2009, Panek 2011, Chatake 2011, Sommer 2012, Tao 2010, Ageitos 2013, Kumar Shukla 2013, Villarreal 2013, Imamura 2013, Sajnani 2012, Yazawa 2016, Jikuzono 2018, Hosseini-Koupaei 2019, Hosseini-Koupaei 2017, Sang 2016, Hosseini-Koupaei 2016]; endopeptidase K [Tomar 2009, Hosseini-Koupaei 2016]; EC 3.4.21.4 (formerly) [Liu 2010]; mesophilic proteinase K [Tiberti 2011]; PROK [Gheczy 2016, Jikuzono 2018]
Organism in Parengyodontium album: Merck strain No. 2429 [Muller 1994, Uhlenbruck 1971, Sprenger 1972]
KM (mM) in Parengyodontium album: Michaelis-Menten kinetics [Hosseini-Koupaei 2019]

Protein in Tritirachium album Limber: studied in [Deepthi 1998, Koeditz 2002, Singh 2001, Singh 1998, Stone 2007]; commercial preparation, Merck [Betzel 2001, Gupta 2000]; commercial preparation, Amresco [Leydier 1997]
Substrates and products in Tritirachium album Limber: N-succinyl-Ala-Ala-Ala-p-nitroanilide + H2O -> N-succinyl-Ala-Ala-Ala + p-nitroaniline [Koeditz 2002]; ribonuclease A + H2O -> proteolytic fragments [Koeditz 2002]; creatine kinase + H2O -> ? (inactivation of rabbit muscle creatine kinase by processing) [Leydier 1997]; exhibits a preference for carboxy groups adjacent to aliphatic and aromatic acids and especially those adjacent to alanine residues [Leydier 1997]; PK is very effective in destroying cellular prion proteins and endogenous proteases present in brain homogenate [Stone 2007]; p-nitrophenyl acetate + H2O -> p-nitrophenol + acetate [Stone 2007]
Activators (+) in Tritirachium album Limber: acetonitrile [Gupta 2000]; presence of calcium ions, up to 10 mM, has no effect on enzymatic activity [Stone 2007]
Inhibitors (-) in Tritirachium album Limber: Cu2+ (at equilibrium two to three copper ions bind stoichiometrically to PK and destroy its activity. Initial reversible and weak binding phase and a slower, irreversible abolition of activity with a half-time of 6 min at saturating copper ion concentrations. PK digestion of cellular prion proteins and other proteins in brain homogenate is inhibited in a concentration-dependent manner at concentrations of more than 1 mM. Presence of calcium ions, up to 10 mM, has no effect on copper inhibition) [Stone 2007]; not inhibited by Zn2+ or Mn2+ [Stone 2007]
Specific activity in Tritirachium album Limber: specific activity 8.8 U/mg, the activity unit used is absorbance unit, defined as increase of one in absorbance as measured by Lowry's method at 578 nm [Singh 2001]
Molecular weight in Tritirachium album Limber: 18500 Da [Leydier 1997]
pH range in Tritirachium album Limber: 6.7-7.4 [Stone 2007]
Thermal stability in Tritirachium album Limber: 60 °C (retains 83% activity after 2 h) [Deepthi 1998]
Crystal structure in Tritirachium album Limber: space group P4(3)2(1)2, cell dimensions a = b = 67.3 A, c = 106.6 A [Betzel 2001]; space group P4(3)2(1)2, cell dimensions a = b = 68.3, c = 108.4 [Singh 2001]
Application in Tritirachium album Limber: medicine (PK activity in the presence of brain correlates precisely with the concentration of Cu2+ ions that prevent PK digestion of cellular prion protein and other brain proteins. Apparent resistance of cellular prion protein to proteolysis by PK appears to be directly attributable to the inhibition of PK activity by copper-(II) ions) [Stone 2007]
Names used in Tritirachium album Limber: Proteinase K [Deepthi 1998, Betzel 2001, Koeditz 2002, Leydier 1997, Singh 2001, Singh 1998, Gupta 2000, Stone 2007]; EC 3.4.21.14 (formerly) [Gupta 2000]

Protein in Serratia sp.: studied in [Larsen 2006]
Substrates and products in Serratia sp.: succinyl-AAPF-4-nitroanilide + H2O -> ? [Larsen 2006]
Inhibitors (-) in Serratia sp.: EDTA (22°C, not inhibitory, 37%, 60% residual activity, 50°C, complete inhibition) [Larsen 2006]; not inhibitory: sodium dodecylsulfate [Larsen 2006]
KM in Serratia sp.: 2.36 mM for succinyl-AAPF-4-nitroanilide (pH 8.0, 12°C) [Larsen 2006]; 2.46 mM for succinyl-AAPF-4-nitroanilide (pH 8.0, 22°C) [Larsen 2006]; 2.76 mM for succinyl-AAPF-4-nitroanilide (pH 8.0, 37°C) [Larsen 2006]
kcat in Serratia sp.: 175 s-1 for succinyl-AAPF-4-nitroanilide (pH 8.0, 12°C) [Larsen 2006]; 364 s-1 for succinyl-AAPF-4-nitroanilide (pH 8.0, 22°C) [Larsen 2006]; 827 s-1 for succinyl-AAPF-4-nitroanilide (pH 8.0, 37°C) [Larsen 2006]
Specific activity in Serratia sp.: 88.6 µmol/min/mg [Larsen 2006]
Post-translational modification in Serratia sp.: proteolytic modification (sequence consists of preproregion, catalytic domain and two C-terminal domains. Catalytic domain with the two C-terminal domains is an active protein of 56 kDa that converts at 50°C by autolytic cleavage to mature 34 kDa protein) [Larsen 2006]
Subunits in Serratia sp.: x * 65500, precursor-protein, calculated, x * 34000, mature protein, SDS-PAGE [Larsen 2006]
Molecular weight in Serratia sp.: 34000 Da (x * 65500, precursor-protein, calculated, x * 34000, mature protein, SDS-PAGE) [Larsen 2006]; 65500 Da (x * 65500, precursor-protein, calculated, x * 34000, mature protein, SDS-PAGE) [Larsen 2006]
pH optimum in Serratia sp.: 10.5 [Larsen 2006]
pH range in Serratia sp.: 8-11 [Larsen 2006]
Temperature optimum in Serratia sp.: 70 °C [Larsen 2006]
pH stability in Serratia sp.: 5.5-9.5 [Larsen 2006]
Thermal stability in Serratia sp.: 37 °C (30 min, about 90% residual activity even in presence of 1% sodium dodecylsulfate) [Larsen 2006]; 50 °C (30 min, 90% residual activity even in presence of 1% sodium dodecylsulfate) [Larsen 2006]; 70 °C (half-life 19 min) [Larsen 2006]

References:
[Betzel 1990] Betzel, C.; Teplyakov, A.V.; Harutyunyan, E.H.; Saenger, W.; Wilson, K.S. Thermitase and proteinase K: a comparison of the refined three-dimensional structures of the native enzymes (1990), Protein Eng., 3, 161-172.
[Ebeling 1974] Ebeling, W.; Hennrich, N.; Klockow, M.; Metz, H.; Orth, H.D.; Lang, H. Proteinase K from Tritirachium album Limber (1974), Eur. J. Biochem., 47, 91-97.
[Jany 1986] Jany, K.D.; Lederer, G.; Mayer, B. Amino acid sequence of proteinase K from the mold Tritirachium album Limber (1986), FEBS Lett., 199, 139-144.
[Hilz 1978] Hilz, H.; Fanick, W. Divergent denaturation of proteases by urea and dodecylsulfate in the absence of substrate (1978), Hoppe-Seyler's Z. Physiol. Chem., 359, 1447-1450.
[Bajorath 1988] Bajorath, J.; Hinrichs, W.; Saenger, W. The enzymatic activity of proteinase K is controlled by calcium (1988), Eur. J. Biochem., 176, 441-447.
[Betzel 1988] Betzel, C.; Pal, G.P.; Saenger, W. Three-dimensional structure of proteinase K at 0.15-nm resolution (1988), Eur. J. Biochem., 178, 155-171.
[Ardelt 1985] Ardelt, W.; Laskowski, M. Turkey ovomucoid third domain inhibits eight different serine proteinases of varied specificity on the same ...Leu18-Glu19 ... reactive site (1985), Biochemistry, 24, 5313-5320.
[Betzel 1986] Betzel, C.; Pal, G.P.; Struck, M.; Jany, K.D.; Saenger, W. Active-site geometry of proteinase K. Crystallographic study of its complex with a dipeptide chloromethyl ketone inhibitor (1986), FEBS Lett., 197, 105-110.
[Pไhler 1984] Pไhler, A.; Banerjee, A.; Dattagupta, J.K.; Fujiwara, T.; Lindner, K.; Pal, G.P.; Suck, D.; Weber, G.; Saenger, W. Three-dimensional structure of fungal proteinase K reveals similarity to bacterial subtilisin (1984), EMBO J., 3, 1311-1314.
[Muller 1994] Muller, A.; Hinrichs, W.; Wolf, W.M.; Saenger, W. Crystal structure of calcium-free proteinase K at 1.5-A resolution (1994), J. Biol. Chem., 269, 23108-23111.
[Betzel 1993] Betzel, C.; Singh, T.P.; Visanji, M.; Peters, K.; Fittkau, S.; Saenger, W.; Wilson, K.S. Structure of the complex of proteinase K with a substrate analogue hexapeptide inhibitor at 2.2-A resolution (1993), J. Biol. Chem., 268, 15854-15858.
[Pal 1994] Pal, G.P.; Kavounis, C.A.; Jany, K.D.; Tsernoglou, D. The three-dimensional structure of the complex of proteinase K with its naturally occurring protein inhibitor, PKI3 (1994), FEBS Lett., 341, 167-170.
[Bajorath 1989] Bajorath, J.; Raghunathan, S.; Hinrichs, W.; Saenger, W. Long-range structural changes in proteinase K triggered by calcium ion removal (1989), Nature, 337, 481-484.
[Uhlenbruck 1971] Uhlenbruck, G.; Sprenger, I.; Ishiyama, I. A new polyvalent proteinase-inhibitor occurring in the albumin gland of Helix pomatia (1971), Z. Klin. Chem. Klin. Biochem., 9, 361-362.
[Sprenger 1972] Sprenger, I.; Uhlenbruck, G.; Hermann, G. Snail albumin gland: a new source of proteinase inhibitors (1972), Enzymologia, 43, 83-88.
[Deepthi 1998] Deepthi, S.; Venkatesh, R.; Sundaram, P.V. Catalytic efficiency of covalently modified proteases against proteinaceous substrates (1998), Ann. N. Y. Acad. Sci., 864, 521-523.
[Betzel 2001] Betzel, C.; Gourinath, S.; Kumar, P.; Kaur, P.; Perbandt, M.; Eschenburg, S.; Singh, T.P. Structure of a serine protease proteinase K from Tritirachium album limber at 0.98 A resolution (2001), Biochemistry, 40, 3080-3088.
[Koeditz 2002] Koeditz, J.; Arnold, U.; Ulbrich-Hofmann, R. Dissecting the effect of trifluoroethanol on ribonuclease A: subtle structural changes detected by nonspecific proteases (2002), Eur. J. Biochem., 269, 3831-3837.
[Leydier 1997] Leydier, C.; Andersen, J.S.; Couthon, F.; Forest, E.; Marcillat, O.; Denoroy, L.; Vial, C.; Clottes, E. Proteinase K processing of rabbit muscle creatine kinase (1997), J. Protein Chem., 16, 67-74.
[Singh 2001] Singh, R.K.; Gourinath, S.; Sharma, S.; Roy, I.; Gupta, M.N.; Betzel, C.; Srinivasan, A.; Singh, T.P. Enhancement of enzyme activity through three-phase partitioning: crystal structure of a modified serine proteinase at 1.5 A resolution (2001), Protein Eng., 14, 307-313.
[Singh 1998] Singh, T.P.; Sharma, S.; Karthikeyan, S.; Betzel, C.; Bhatia, K.L. Crystal structure of a complex formed between proteolytically-generated lactoferrin fragment and proteinase K (1998), Proteins Struct. Funct. Genet., 33, 30-38.
[Gupta 2000] Gupta, M.N.; Tyagi, R.; Sharma, S.; Karthikeyan, S.; Singh, T.P. Enhancement of catalytic efficiency of enzymes through exposure to anhydrous organic solvent at 70 DegC. Three-dimensional structure of a treated serine proteinase at 2.2.ANG. resolution (2000), Proteins Struct. Funct. Genet., 39, 226-234.
[Georgieva 2004] Georgieva, D.; Rypniewski, W.; Echner, H.; Perbandt, M.; Koker, M.; Clos, J.; Redecke, L.; Bredehorst, R.; Voelter, W.; Genov, N.; Betzel, C. Synthetic human prion protein octapeptide repeat binds to the proteinase K active site (2004), Biochem. Biophys. Res. Commun., 325, 1406-1411.
[Larsen 2006] Larsen, A.N.; Moe, E.; Helland, R.; Gjellesvik, D.R.; Willassen, N.P. Characterization of a recombinantly expressed proteinase K-like enzyme from a psychrotrophic Serratia sp (2006), FEBS J., 273, 47-60.
[Stone 2007] Stone, L.A.; Jackson, G.S.; Collinge, J.; Wadsworth, J.D.; Clarke, A.R. Inhibition of proteinase K activity by copper(II) ions (2007), Biochemistry, 46, 245-252.
[Slovakova 2008] Slovakova, M.; Peyrin, J.M.; Bilkova, Z.; Juklickova, M.; Hernychova, L.; Viovy, J.L. Magnetic proteinase K reactor as a new tool for reproducible limited protein digestion (2008), Bioconjug. Chem., 19, 966-972.
[Liao 2007] Liao, J.; Warmuth, M.K.; Govindarajan, S.; Ness, J.E.; Wang, R.P.; Gustafsson, C.; Minshull, J. Engineering proteinase K using machine learning and synthetic genes (2007), BMC Biotechnol., 7, 16.
[Gardberg 2009] Gardberg, A.S.; Blakeley, M.P.; Myles, D.A. A preliminary neutron crystallographic study of proteinase K at pD 6.5 (2009), Acta Crystallogr. Sect. F, 65, 184-187.
[Larson 2009] Larson, S.B.; Day, J.S.; Nguyen, C.; Cudney, R.; McPherson, A. High-resolution structure of proteinase K cocrystallized with digalacturonic acid (2009), Acta Crystallogr. Sect. F, 65, 192-198.
[Cronier 2008] Cronier, S.; Gros, N.; Tattum, M.H.; Jackson, G.S.; Clarke, A.R.; Collinge, J.; Wadsworth, J.D. Detection and characterization of proteinase K-sensitive disease-related prion protein with thermolysin (2008), Biochem. J., 416, 297-305.
[Kore 2009] Kore, A.R.; Shanmugasundaram, M.; Hoang, Q.; Kuo, M.; Chapman, L.M.; Chen, H.H. Synthesis and application of MeOSuc-Ala-Ala-Pro-Phe-CH2Cl as potent proteinase K inhibitor (2009), Bioorg. Med. Chem. Lett., 19, 1296-1300.
[Tomar 2009] Tomar, R.; Dubey, V.K.; Jagannadham, M.V. Effect of alkyl alcohols on partially unfolded state of proteinase K: Differential stability of alpha-helix and beta-sheet rich regions of the enzyme (2009), Biochimie, 91, 951-960.
[Liu 2010] Liu, S.; Meng, Z.; Fu, Y.; Zhang, K. Insights derived from molecular dynamics simulation into the molecular motions of serine protease proteinase K (2010), J. Mol. Model., 16, 17-28.
[Liu 2011] Liu, S.Q.; Tao, Y.; Meng, Z.H.; Fu, Y.X.; Zhang, K.Q. The effect of calciums on molecular motions of proteinase K (2011), J. Mol. Model., 17, 289-300.
[Zauner 2010] Zauner, G.; Koeleman, C.A.; Deelder, A.M.; Wuhrer, M. Protein glycosylation analysis by HILIC-LC-MS of Proteinase K-generated N- and O-glycopeptides (2010), J. Sep. Sci., 33, 903-910.
[Pechkova 2009] Pechkova, E.; Tripathi, S.; Ravelli, R.B.; McSweeney, S.; Nicolini, C. Radiation stability of proteinase K crystals grown by LB nanotemplate method (2009), J. Struct. Biol., 168, 409-418.
[Panek 2011] Panek, J.J.; Mazzarello, R.; Novic, M.; Jezierska-Mazzarello, A. Impact of mercury(II) on proteinase K catalytic center: investigations via classical and Born-Oppenheimer molecular dynamics (2011), Mol. Divers., 15, 215-226.
[Chatake 2011] Chatake, T.; Ishikawa, T.; Yanagisawa, Y.; Yamada, T.; Tanaka, I.; Fujiwara, S.; Morimoro, Y. High-resolution X-ray study of the effects of deuteration on crystal growth and the crystal structure of proteinase K (2011), Acta Crystallogr. Sect. F, 67, 1334-1338.
[Sommer 2012] Sommer, C.; Hertel, T.; Schmelzer, C.; Pietzsch, M. Investigations on the activation of recombinant microbial pro-transglutaminase: in contrast to proteinase K, dispase removes the histidine-tag (2012), Amino Acids, 42, 997-1006.
[Tao 2010] Tao, Y.; Rao, Z.; Liu, S. Insight derived from molecular dynamics simulation into substrate-induced changes in protein motions of proteinase K (2010), J. Biomol. Struct. Dyn., 28, 143-157.
[Tiberti 2011] Tiberti, M.; Papaleo, E. Dynamic properties of extremophilic subtilisin-like serine-proteases (2011), J. Struct. Biol., 174, 69-83.
[Ageitos 2013] Ageitos, J.M.; Baker, P.J.; Sugahara, M.; Numata, K. Proteinase K-catalyzed synthesis of linear and star oligo(L-phenylalanine) conjugates (2013), Biomacromolecules, 14, 3635-3642.
[Kumar Shukla 2013] Kumar Shukla, S.; Rao, T.S. Dispersal of Bap-mediated Staphylococcus aureus biofilm by proteinase K (2013), J. Antibiot., 66, 55-60.
[Villarreal 2013] Villarreal, J.V.; Jungfer, C.; Obst, U.; Schwartz, T. DNase I and proteinase K eliminate DNA from injured or dead bacteria but not from living bacteria in microbial reference systems and natural drinking water biofilms for subsequent molecular biology analyses (2013), J. Microbiol. Methods, 94, 161-169.
[Petrotchenko 2012] Petrotchenko, E.V.; Serpa, J.J.; Hardie, D.B.; Berjanskii, M.; Suriyamongkol, B.P.; Wishart, D.S.; Borchers, C.H. Use of proteinase K nonspecific digestion for selective and comprehensive identification of interpeptide cross-links: application to prion proteins (2012), Mol. Cell. Proteomics, 11, M111.013524.
[Imamura 2013] Imamura, M.; Kato, N.; Okada, H.; Yoshioka, M.; Iwamaru, Y.; Shimizu, Y.; Mohri, S.; Yokoyama, T.; Murayama, Y. Insect cell-derived cofactors become fully functional after proteinase K and heat treatment for high-fidelity amplification of glycosylphosphatidylinositol-anchored recombinant scrapie and BSE prion proteins (2013), PLoS ONE, 8, e82538.
[Sajnani 2012] Sajnani, G.; Requena, J.R. Prions, proteinase K and infectivity (2012), Prion, 6, 430-432.
[Yazawa 2016] Yazawa, K.; Sugahara, M.; Yutani, K.; Takehira, M.; Numata, K. Derivatization of proteinase K with heavy atoms enhances its thermal stability (2016), ACS Catal., 6, 3036-3046 .
[Gheczy 2016] Gheczy, N.; Kuechler, A.; Walde, P. Proteinase K activity determination with beta-galactosidase as sensitive macromolecular substrate (2016), Anal. Biochem., 513, 54-60 .
[Jikuzono 2018] Jikuzono, T.; Horikawa, A.; Ishikawa, T.; Hirokawa, M.; Sugitani, I.; Inui, T.; Ishibashi, O. Proteinase K treatment improves RNA recovery from thyroid cells fixed with liquid-based cytology solution (2018), BMC Res. Notes, 11, 822 .
[Hosseini-Koupaei 2019] Hosseini-Koupaei, M.; Shareghi, B.; Saboury, A.A.; Davar, F.; Sirotkin, V.A.; Hosseini-Koupaei, M.H.; Enteshari, Z. Catalytic activity, structure and stability of proteinase K in the presence of biosynthesized CuO nanoparticles (2019), Int. J. Biol. Macromol., 122, 732-744 .
[Hosseini-Koupaei 2017] Hosseini-Koupaei, M.; Shareghi, B.; Saboury, A.A.; Davar, F. Molecular investigation on the interaction of spermine with proteinase K by multispectroscopic techniques and molecular simulation studies (2017), Int. J. Biol. Macromol., 94, 406-414 .
[Sang 2016] Sang, P.; Yang, Q.; Du, X.; Yang, N.; Yang, L.Q.; Ji, X.L.; Fu, Y.X.; Meng, Z.H.; Liu, S.Q. Effect of the solvent temperatures on dynamics of serine protease proteinase K (2016), Int.J. Mol. Sci., 17, 254 .
[Hosseini-Koupaei 2016] Hosseini-Koupaei, M.; Shareghi, B.; Saboury, A.; Davar, F.; Raisi, F. The effect of spermidine on the structure, kinetics and stability of proteinase K spectroscopic and computational approaches (2016), RSC Adv., 6, 105476-105486 .